MNXR185021: reaction in the MetaNetX namespace

Reaction: (6E)-8-hydroxylinalool + Reduced flavin + O2 = (6E)-8-oxolinalool + Flavin + 2 H2O
Not balanced or not checked.
Compounds:
- (6E)-8-hydroxylinalool (MNXM1963; chebi:15662), C10H18O2, charge 0, SMILES C=CC(C)(O)CC/C=C(\C)CO
- Reduced flavin (MNXM728242; seedM:cpd21035), C12H11N4O2*, charge 0, SMILES [*]N1C2=CC(C)=C(C)C=C2NC2C(=O)NC(=O)N=C21
- O2 (MNXM735438; chebi:15379), O2, charge 0, SMILES O=O
- (6E)-8-oxolinalool (MNXM3401; chebi:64259), C10H16O2, charge 0, SMILES C=CC(C)(O)CC/C=C(\C)C=O
- Flavin (MNXM729101; seedM:cpd11630), C12H9N4O2*, charge 0, SMILES [*]N1C2=CC(C)=C(C)C=C2N=C2C(=O)NC(=O)N=C21
- H2O (WATER; mnx:WATER), H2O, charge 0, SMILES [H]O[H]

The same reaction in each source database:
- ModelSEED rxn43213: O2 + (E)-3,7-Dimethylocta-1,6-diene-3,8-diol + Reduced flavin = 2 H2O + H+ + Flavin + (6E)-8-Oxolinalool
